MNXR198096: globotriaosylceramide 3-beta-N-acetylgalactosaminyltransferase

Reaction: UDP-N-acetyl-alpha-D-galactosamine (MNXM1100890) + a globoside Gb3Cer (d18:1(4E)) (MNXM1371196) = UDP (MNXM1102128) + a globoside Gb4Cer (d18:1(4E)) (MNXM1104521)
Not balanced or not checked.
Compounds:
- UDP-N-acetyl-alpha-D-galactosamine (MNXM1100890; chebi:67138), C17H25N3O17P2, charge -2, SMILES CC(=O)N[C@H]1[C@@H](OP(=O)([O-])OP(=O)([O-])OC[C@H]2O[C@@H](N3C=CC(=O)NC3=O)[C@H](O)[C@@H]2O)O[C@H](CO)[C@H](O)[C@@H]1O
- a globoside Gb3Cer (d18:1(4E)) (MNXM1371196; chebi:18313), C37H66NO18*, charge 0, SMILES [*]C(=O)N[C@@H](CO[C@@H]1O[C@H](CO)[C@@H](O[C@@H]2O[C@H](CO)[C@H](O[C@H]3O[C@H](CO)[C@H](O)[C@H](O)[C@H]3O)[C@H](O)[C@H]2O)[C@H](O)[C@H]1O)[C@H](O)/C=C/CCCCCCCCCCCCC
- UDP (MNXM1102128; chebi:58223), C9H11N2O12P2, charge -3, SMILES O=C1C=CN([C@@H]2O[C@H](COP(=O)([O-])OP(=O)([O-])[O-])[C@@H](O)[C@H]2O)C(=O)N1
- a globoside Gb4Cer (d18:1(4E)) (MNXM1104521; chebi:18259), C45H79N2O23*, charge 0, SMILES [*]C(=O)N[C@@H](CO[C@@H]1O[C@H](CO)[C@@H](O[C@@H]2O[C@H](CO)[C@H](O[C@H]3O[C@H](CO)[C@H](O)[C@H](O[C@@H]4O[C@H](CO)[C@H](O)[C@H](O)[C@H]4NC(C)=O)[C@H]3O)[C@H](O)[C@H]2O)[C@H](O)[C@H]1O)[C@H](O)/C=C/CCCCCCCCCCCCC
EC numbers: 2.4.1.79 (globotriaosylceramide 3-beta-N-acetylgalactosaminyltransferase)

The same reaction in each source database:
- Rhea 22252: a globoside Gb3Cer (d18:1(4E)) + UDP-N-acetyl-alpha-D-galactosamine = a globoside Gb4Cer (d18:1(4E)) + UDP + H(+)
